# (Gal)2 (GalNAc)1 (LFuc)1 (Cer)1
KEGG glycan G06861

## Properties
- Mass: 673.6 (Cer)
- Composition: (Gal)2 (GalNAc)1 (LFuc)1 (Cer)1

## Cross-references
- CCSD
- GlyTouCan: G83638RK
- JCGGDB: JCGG-STR031301
